Organism: Caenorhabditis elegans

Ligands in cell-cell communication lists:
cle-1: listed by Armingol 2022; Cell adhesion; ecm-component; Collagen to Glypican (co-receptor) Frizzled homolog; literature supported
dbl-1 (Protein dbl-1): listed by Armingol 2022; TGF-B signaling; secreted; BMP5 to Glypican (co-receptor) Frizzled homolog; putative based on data
slt-1 (Slit homolog 1 protein): listed by Armingol 2022; Cell migration; secreted; Slit (dorsal nerve cord) to Glypican (co-receptor) Frizzled homolog; putative based on literature

Receptor: gpn-1